A drug

## Properties
  Formula: C31H35F7N4O2. C4H4O4
  Exact mass: 744.2758
  Mol weight: 744.69

## Efficacy
  Antianxiety, Antidepressant, Neurokinin NK1 antagonist

## Targets
  TACR1 (NK1R)

## Pathways of the targets
  Neuroactive ligand-receptor interaction (hsa04080)

This drug is Orvepitant maleate (USAN).
KEGG drug D09651

## Classification
  Target-based classification of drugs > G Protein-coupled receptors > Rhodopsin family > Tachykinin > TACR1 (NK1R)

## Comment
  Treatment of depression, anxiety and insomnia
  Chemical structure group: DG01315

## Cross-references
  CAS: 579475-24-4
  PubChem: 124490391
  LigandBox: D09651
